MetaCyc pathway: wogonin metabolism

3 reactions in ModelSEED biochemistry, ordered through shared intermediates.

1. rxn41823 | unnamed reaction | H2O + oroxindin <=> Glucuronate + Wogonin | EC 3.2.1.167; dG'0 14.0 +/- 0.5 kcal/mol (eQuilibrator)
2. rxn45409 | unnamed reaction | UDP-glucose + Wogonin <=> UDP + H+ + wogonin 7-O-beta-D-glucoside | dG'0 -17.8 +/- 0.5 kcal/mol (eQuilibrator)
3. rxn47969 | unnamed reaction | UDPglucuronate + Wogonin <=> UDP + H+ + oroxindin | dG'0 -17.5 +/- 0.5 kcal/mol (eQuilibrator)

Classes: Flavone Biosynthesis; Flavonoid Biosynthesis; Phenylpropanoid Derivative Biosynthesis; Secondary Metabolite Biosynthesis